MNXR153687: reaction in the MetaNetX namespace

Reaction: 10methyl stearyoyl-ACP (MNXM3431) + sn-glycerol 3-phosphate (MNXM66) = acyl carrier protein + 1-Acyl-sn-glycerol 3-phosphate (branched C19:0) (MNXM91355)
Not balanced or not checked.
Compounds:
- 10methyl stearyoyl-ACP (MNXM3431; biggM:mstrACP)
- sn-glycerol 3-phosphate (MNXM66; chebi:57597), C3H7O6P, charge -2, SMILES O=P([O-])([O-])OC[C@H](O)CO
- acyl carrier protein (named as in the source reaction)
- 1-Acyl-sn-glycerol 3-phosphate (branched C19:0) (MNXM91355; biggM:1msg3p)

The same reaction in each source database:
- BiGG G3PAT190: Acyl carrier protein + 1-Acyl-sn-glycerol 3-phosphate (branched C19:0) = Glycerol 3-phosphate + 10methyl stearyoyl-ACP
